Organism: Homo sapiens

Regulation collected from pathway and interaction resources:
- AR (Androgen receptor) regulates transcription of [this gene product] [HTRIdb; PMID 20610535]

Intercellular roles and location: intracellular, transmembrane

Target: MDN1
Identifier: Q9NU22
Protein name: Midasin